Organism: Panicum miliaceum (Proso millet) (Broomcorn millet)

Sub-pathway: pyruvate from L-alanine
Step 1 of 1: Alanine aminotransferase 2, UniProt P34106, EC 2.6.1.2
  L-alanine + 2-oxoglutarate = pyruvate + L-glutamate [RHEA:19453]
  Cofactors: pyridoxal 5'-phosphate

Pathway: L-alanine degradation via transaminase pathway (amino-acid degradation) in Panicum miliaceum (Proso millet) (Broomcorn millet).
